TRI-TAT2-2 (Homo sapiens): relations recorded in Comparative Toxicogenomics Database

TRI-TAT2-2 is affected by DDT [PMID 25014179].